EC 3.2.1.87: capsular-polysaccharide endo-1,3-alpha-galactosidase

Reaction catalysed:
- Random hydrolysis of (1->3)-alpha-D-galactosidic linkages in Aerobacter aerogenes capsular polysaccharide
Other names: polysaccharide depolymerase
Comments:
- Hydrolyzes the galactosyl-alpha-1,3-D-galactose linkages only in the complex substrate, bringing about depolymerization.
Class: Hydrolases (EC 3.-.-.-) > Glycosylases (EC 3.2.-.-) > Glycosidases, i.e. enzymes hydrolyzing O- and S-glycosyl compounds (EC 3.2.1.-)
